Regulon: glmS regulon
Organism: Bacillus subtilis subsp. subtilis str. 168
Source: RegPrecise 3
Regulator type: RNA regulatory element
Size: 1 genes in 1 operons
Method: comparative genomics reconstruction; positions are relative to the first gene's start codon
Biological process: Amino sugar metabolism
Effector: Glucosamine-6-phosphate
Regulator family: RF00234
Regulog: glmS - Bacillales

Regulated operons:
Operon glmS
  Element: CTATAATTATAGCGC... at -259 (score 136.1)
  glmS (BSU01780): Glucosamine--fructose-6-phosphate aminotransferase [isomerizing] (EC 2.6.1.16)
